Text mining of the figure suggests these Homo sapiens genes: COL1A1, TF, COL1A2, ZNF346, PPA1, HPGDS

Caption: Possible safener-mediated signaling pathways for the regulation of defense genes and activation of detoxification pathways in plants. Safeners may tap into a RES oxylipin-mediated signaling pathway (e.g. OPDA and PPA1) and up-regulate TGA transcription factors (for review, see ), an Nrf2-Keap1-mediated signaling pathway (), and/or a JA-mediated signaling pathway (; ) to induce the expression of proteins involved in herbicide detoxification in plants. It is also possible that safeners may utilize an unknown (?) signaling pathway to trigger plant defense gene expression. Dashed lines indicate possible but unproven signaling pathways, and solid lines indicate known signaling pathways for the regulation of plant gene expression. Note that the three distinct “Gene Expression” boxes indicate that only a subset of GST enzymes can metabolize herbicides or safeners as substrates, leading to detoxification and herbicide tolerance in cereal crops. CoI1, Coronatine-insensitive protein1; JAZ, transcriptional repressor protein; TF, transcription factor/activator. [See online article for color version of this figure.]
Paper: Detoxification without Intoxication: Herbicide Safeners Activate Plant Defense Gene Expression. Dean E. Riechers, et al. Plant Physiol. 2010 May;153(1):3-13. PMC2862420, Figure 2
Pathway figure: Possible safener-mediated signaling pathways for the regulation of defense genes and activation of detoxification pathways in plants
